Synaptotagmin-sodium channel complex (Syt2-Scn2a-Scn1b)
Organism: Rattus norvegicus
Source: CORUM 5.0

Subunits:
1. Scn1b
2. Scn2a
3. Syt2